heart development enabled by smyd1b Drer
Organism: Danio rerio
Type: Gene Ontology causal activity model
Gene products: smyd1b

Activities:
1. activity of smyd1b [mutant phenotype: PMID 39858599]
   is causally upstream of or within heart development [mutant phenotype: PMID 39858599]